Immune cells and immune cell-targeted therapy in chronic pancreatitis
Immune cells and immune cell-targeted therapy in chronic pancreatitis. Yu Zhang, et al. Front Oncol. 2023;13:1151103. PMC10034053, F2

Mechanism of action of immune cells in CP. (A) NF-κB signaling pathway in pancreatic macrophages. Upon phosphorylation of IκBs by kinases such as the IκB kinase complex in response to various stimuli, IκBs are targeted for degradation by the proteasome, after which the NF-κB subunit is released from the inhibitory complex; NF-κB subunits can then translocate to the nucleus to activate numerous NF-κB-specific target genes (B) STAT5 promotes chronic pancreatitis by enhancing GM-CSF-dependent neutrophil augmentation; (C) STING signaling protects against chronic pancreatitis by modulating Th17 response.

Text mining of the figure suggests these Homo sapiens genes: IRF3, MX1, IL17A, PSC
